MNXR119232: 7-deoxyloganetin hydroxylase

Reaction: 7-deoxyloganetin + H(+) + O2 + NADPH = loganetin + NADP(+) + H2O
Mass and charge balanced.
Compounds:
- 7-deoxyloganetin (MNXM146113; chebi:76849), C11H16O4, charge 0, SMILES COC(=O)C1=CO[C@@H](O)[C@H]2[C@@H]1CC[C@@H]2C
- H(+) (MNXM1; mnx:PROTON), H, charge 1, SMILES [H+]
- O2 (MNXM735438; chebi:15379), O2, charge 0, SMILES O=O
- NADPH (MNXM738702; chebi:57783), C21H26N7O17P3, charge -4, SMILES NC(=O)C1=CN([C@@H]2O[C@H](COP(=O)([O-])OP(=O)([O-])OC[C@H]3O[C@@H](N4C=NC5=C4N=CN=C5N)[C@H](OP(=O)([O-])[O-])[C@@H]3O)[C@@H](O)[C@H]2O)C=CC1
- loganetin (MNXM148328; chebi:195298), C11H16O5, charge 0, SMILES COC(=O)C1=CO[C@@H](O)[C@@H]2[C@@H](C)[C@@H](O)C[C@H]12
- NADP(+) (MNXM5; chebi:58349), C21H25N7O17P3, charge -3, SMILES NC(=O)C1=CC=C[N+]([C@@H]2O[C@H](COP(=O)([O-])OP(=O)([O-])OC[C@H]3O[C@@H](N4C=NC5=C4N=CN=C5N)[C@H](OP(=O)([O-])[O-])[C@@H]3O)[C@@H](O)[C@H]2O)=C1
- H2O (WATER; mnx:WATER), H2O, charge 0, SMILES [H]O[H]
EC numbers: 1.14.13

The same reaction in each source database:
- MetaCyc RXN-15239 (7-deoxyloganetin hydroxylase): 7-deoxyloganetin + dioxygen + NADPH + H+ => loganetin + H2O + NADP+
- ModelSEED rxn42206 (7-deoxyloganetin hydroxylase): NADPH + O2 + H+ + 7-Deoxyloganetin = H2O + NADP + loganetin
